# EutR regulon

Organism: Silicibacter TM1040
Source: RegPrecise 3
Regulator type: Transcription factor
Size: 8 genes in 2 operons
Method: comparative genomics reconstruction; positions are relative to the first gene's start codon

Regulated operons:
Operon eutA-eutQ-eutM-eutP-eutB-eutX-eutY
  Site: GATGAAAGAATTTTTACAGA at -54 (score 5.2)
  eutA (TM1040_2787): COG3931: Predicted N-formylglutamate amidohydrolase
  eutQ (TM1040_2786): TRAP-type ethanolamine transport system, small permease component
  eutM (TM1040_2785): TRAP-type ethanolamine transport system, large permease component
  eutP (TM1040_2784): TRAP-type ethanolamine transport system, periplasmic component
  eutB (TM1040_2783): glutamine synthetase family protein
  eutX (TM1040_2782): Aldehyde dehydrogenase (EC 1.2.1.3)
  eutY (TM1040_2781): Alcohol dehydrogenase (EC 1.1.1.1)
Operon eutR
  Site: TCTGTAAAAATTCTTTCATC at -70 (score 5.2)
  eutR (TM1040_2788): Transcriptional regulator of ethanolamine utilization, RpiR family

Biological process: Ethanolamine utilization
Effector: Ethanolamine
Regulator family: RpiR
Regulator locus tag: TM1040_2788
Regulog: EutR - Rhodobacterales
